NrtR regulon
Vibrio cholerae O1 biovar eltor str. N16961, RegPrecise 3

Biological process: NAD biosynthesis
Effector: Adenosine diphosphate ribose
Regulator family: NrtR
Regulator locus tag: VCA0097
Regulog: NrtR - Vibrionales
Regulator type: Transcription factor
Regulation mode: repressor
Size: 2 genes in 2 operons
Method: comparative genomics reconstruction; positions are relative to the first gene's start codon

Regulated operons:
Operon pncB
  Sites: TTTGTCACAAAAGTTGACAAA at -103 (score 6.4); TTAGCAACAAAATGTTACTAA at -50 (score 5.5)
  pncB (VCA0098): Nicotinate phosphoribosyltransferase (EC 2.4.2.11)
Operon nrtR
  Site: TTTGTCAACTTTTGTGACAAA at -316 (score 6.4)
  nrtR (VCA0097): Nudix-related transcriptional regulator NrtR
